Pathway: D-glycero-D-manno-heptose 7-phosphate biosynthesis
Organism: Chlorobium phaeovibrioides (strain DSM 265 / 1930) (Prosthecochloris vibrioformis (strain DSM 265))

Class: Carbohydrate biosynthesis

Sub-pathway: D-glycero-alpha-D-manno-heptose 7-phosphate and D-glycero-beta-D-manno-heptose 7-phosphate from sedoheptulose 7-phosphate
Step 1 of 1: Phosphoheptose isomerase, gene gmhA (Cvib_1633), UniProt A4SGN4, EC 5.3.1.28
  2 D-sedoheptulose 7-phosphate = D-glycero-alpha-D-manno-heptose 7-phosphate + D-glycero-beta-D-manno-heptose 7-phosphate [RHEA:27489]
  Cofactors: Zn(2+)
  Location: Cytoplasm
  Evidence for the pathway: by sequence model
